Relations of Homo sapiens OTUB2 in Comparative Toxicogenomics Database, through Pathway Commons
Gene-to-gene relations here were derived automatically, often by joining two papers through a shared chemical. They need not mean that one gene acts on the other.

OTUB2 changes the state of AKT1; MTOR.
OTUB2 has its expression controlled by ESR2 [PMID 19059307]; INS [PMID 28628672]; NOG [PMID 27188386]; TGFB1 [PMID 30165855].
OTUB2 is affected by 17beta-estradiol [PMID 30165855]; 2,3,7,8-tetrachlorodibenzodioxine [PMID 20106945, 21215274, 21632981, 29704546, 33387578]; 3-isobutyl-1-methyl-7H-xanthine [PMID 28628672]; 3-methylcholanthrene [PMID 20348232]; Aflatoxin B2 alpha [PMID 30157460]; Arsenic [PMID 32525701]; CGP 52608 [PMID 28238834]; CH-223191 [PMID 29704546]; Lactic Acid [PMID 30851411]; aflatoxin B1 [PMID 21641981]; benzo[a]pyrene [PMID 20106945, 21632981, 27901495, 30157460]; benzo[e]pyrene [PMID 30157460]; bisphenol A [PMID 32387340]; bisphenol F [PMID 28628672]; cisplatin [PMID 27392435]; crocidolite asbestos [PMID 25351596, 29279043]; dexamethasone [PMID 28628672]; dorsomorphin [PMID 27188386]; genistein [PMID 20884965]; indometacin [PMID 28628672]; isotretinoin [PMID 20436886]; lucanthone [PMID 21148553]; methapyrilene [PMID 30157460]; methylmercury compound [PMID 22129749]; poly(ethylene glycol) [PMID 24888373].
OTUB2 is affected by quercetin [PMID 21632981]; raloxifene hydrochloride [PMID 19059307]; silicon dioxide [PMID 25351596, 25895662]; tamoxifen [PMID 19059307]; temozolomide [PMID 31758290]; thimerosal [PMID 27188386]; urethane [PMID 28818685]; valproic acid [PMID 23179753, 26272509, 27188386, 29154799]; vorinostat [PMID 27188386].
OTUB2 is in a complex with AHR; RORA.